PPP2R1B (protein phosphatase 2, regulatory subunit A, beta)
Signalling relations curated in SPIKE. Organism: Homo sapiens.

Member of: PPP2 (family); PP2A-A (family)
Interacts with: PPP2R5C (IP) [PMID 16189514, 16456541]; PPP5C (Y2H) [PMID 11504734]; SIK2 (Y2H) [PMID 17145710]; NFKB2 (Y2H) [PMID 14743216, 17145710]; SGO2 (Y2H) [PMID 17145710]; UNC5B [PMID 21172653]; MAP3K3 (Y2H) [PMID 14743216, 17145710]